Automatic matches of the figure's words to Homo sapiens gene names (unchecked): ATM, ATR, IFNG, STAT1
Automatic matches of the figure's words to Mus musculus gene names (unchecked): fa, Atm, Atr, Ifng, Stat1

Caption: While an exact mechanism for the FA pathway has yet to be elucidated, it seems to function in sensing DNA damage induced by DNA crosslinking agents such as MMC and DEB likely plays some role in initiating DNA repair. A significant body of work has also pointed to a role for the FA pathway in cell signaling in response to stress stimuli and in apoptosis in the cytoplasm, affecting maintenance of the hematopoietic machinery so it is likely that at least some of these proteins are multifunctional.
Paper: Fanconi Anemia. Allison M Green, et al. Hematol Oncol Clin North Am. ;23(2):193-214. PMC5912671, F2
Pathway figure: Fanconi Anemia
